Thiobarbituric Acid Reactive Substances (part 3 of 3)
Rattus norvegicus, Comparative Toxicogenomics Database, MeSH D017392

- [Indomethacin results in increased lipid oxidation] which results in increased abundance of Thiobarbituric Acid Reactive Substances, in Brain (PMID 30252991)
- [iron(II)-ascorbic acid complex results in increased lipid oxidation] which results in increased abundance of Thiobarbituric Acid Reactive Substances, in Microsomes, Liver (PMID 11316812)
- [Isoproterenol results in increased lipid oxidation] which results in increased abundance of Thiobarbituric Acid Reactive Substances, in Heart (PMID 25537132, 32602371, 33242989)
- [Isoproterenol results in increased lipid oxidation] which results in increased abundance of Thiobarbituric Acid Reactive Substances, in Myoblasts, Cardiac, Cell Line (PMID 30152906)
- [Isoproterenol results in increased lipid oxidation] which results in increased abundance of Thiobarbituric Acid Reactive Substances, in Plasma (PMID 30088836, 32602371, 33242989)
- kaempferol inhibits the reaction [[Dietary Fats results in increased lipid oxidation] which results in increased abundance of Thiobarbituric Acid Reactive Substances], in Serum (PMID 30372826)
- kaempferol promotes the reaction [Sulindac inhibits the reaction [[1,2-Dimethylhydrazine results in increased lipid oxidation] which results in increased abundance of Thiobarbituric Acid Reactive Substances]], in Serum (PMID 29999212)
- [lead acetate results in increased lipid oxidation] which results in increased abundance of Thiobarbituric Acid Reactive Substances, in Brain (PMID 25088297)
- [lead acetate results in increased lipid oxidation] which results in increased abundance of Thiobarbituric Acid Reactive Substances, in Liver (PMID 30251767)
- Luteolin inhibits the reaction [[[NADP co-treated with adenosine diphosphate-ferric chelate] results in increased lipid oxidation] which results in increased abundance of Thiobarbituric Acid Reactive Substances], in Microsomes, Liver (PMID 12738181)
- Lycopene inhibits the reaction [[Benzo(a)pyrene results in increased lipid oxidation] which results in increased abundance of Thiobarbituric Acid Reactive Substances], in Testis (PMID 31568845)
- [Malathion results in increased lipid oxidation] which results in increased abundance of Thiobarbituric Acid Reactive Substances, in Lymphocytes (PMID 27941166)
- Masoprocol inhibits the reaction [[[ferrous chloride co-treated with Ascorbic Acid] results in increased lipid oxidation] which results in increased abundance of Thiobarbituric Acid Reactive Substances], in Brain, Subcellular Fractions (PMID 23238474)
- Metformin inhibits the reaction [[Streptozocin affects lipid oxidation] which results in increased abundance of Thiobarbituric Acid Reactive Substances], in Brain (PMID 35414346)
- [Methylnitronitrosoguanidine results in increased lipid oxidation] which results in increased abundance of Thiobarbituric Acid Reactive Substances, in Stomach (PMID 35103375)
- [Methylnitronitrosoguanidine results in increased lipid oxidation] which results in increased abundance of Thiobarbituric Acid Reactive Substances, in Liver (PMID 35103375)
- [Methyl Parathion results in increased lipid oxidation] which results in increased abundance of Thiobarbituric Acid Reactive Substances, in Lymphocytes (PMID 27941166)
- [mono-(2-ethylhexyl)phthalate results in increased lipid oxidation] which results in increased abundance of Thiobarbituric Acid Reactive Substances, in Sertoli Cells, Cells, Cultured (PMID 29259978)
- morin inhibits the reaction [[Streptozocin affects lipid oxidation] which results in increased abundance of Thiobarbituric Acid Reactive Substances], in Brain (PMID 35414346)
- [[NADP co-treated with adenosine diphosphate-ferric chelate] results in increased lipid oxidation] which results in increased abundance of Thiobarbituric Acid Reactive Substances, in Microsomes, Liver (PMID 12738181)
- naringenin-7-O-glucoside inhibits the reaction [[Dietary Fats results in increased lipid oxidation] which results in increased abundance of Thiobarbituric Acid Reactive Substances], in Serum (PMID 30372826)
- naringenin inhibits the reaction [[Dietary Fats results in increased lipid oxidation] which results in increased abundance of Thiobarbituric Acid Reactive Substances], in Serum (PMID 30372826)
- naringenin inhibits the reaction [[Paraquat results in increased lipid oxidation] which results in increased abundance of Thiobarbituric Acid Reactive Substances], in Corpus Striatum (PMID 34655599)
- nerolidol inhibits the reaction [[[Dietary Fats co-treated with Streptozocin] results in increased lipid oxidation] which results in increased abundance of Thiobarbituric Acid Reactive Substances], in Plasma (PMID 36169646)
- [Nerve Growth Factors deficiency results in increased lipid oxidation] which results in increased abundance of Thiobarbituric Acid Reactive Substances, in Hippocampus, Neurons, Cells, Cultured (PMID 10428045)
- [NG-Nitroarginine Methyl Ester results in increased lipid oxidation] which results in increased abundance of Thiobarbituric Acid Reactive Substances, in Serum (PMID 34797181)
- [NG-Nitroarginine Methyl Ester results in increased lipid oxidation] which results in increased abundance of Thiobarbituric Acid Reactive Substances, in Aorta (PMID 34797181)
- [NG-Nitroarginine Methyl Ester results in increased lipid oxidation] which results in increased abundance of Thiobarbituric Acid Reactive Substances, in Heart (PMID 34797181)
- [NG-Nitroarginine Methyl Ester results in increased lipid oxidation] which results in increased abundance of Thiobarbituric Acid Reactive Substances, in Lung (PMID 34797181)
- [NG-Nitroarginine Methyl Ester results in increased lipid oxidation] which results in increased abundance of Thiobarbituric Acid Reactive Substances, in Liver (PMID 34797181)
- [NG-Nitroarginine Methyl Ester results in increased lipid oxidation] which results in increased abundance of Thiobarbituric Acid Reactive Substances, in Pancreas (PMID 34797181)
- [NG-Nitroarginine Methyl Ester results in increased lipid oxidation] which results in increased abundance of Thiobarbituric Acid Reactive Substances, in Spleen (PMID 34797181)
- [NG-Nitroarginine Methyl Ester results in increased lipid oxidation] which results in increased abundance of Thiobarbituric Acid Reactive Substances, in Kidney (PMID 34797181)
- [NG-Nitroarginine Methyl Ester results in increased lipid oxidation] which results in increased abundance of Thiobarbituric Acid Reactive Substances, in Brain (PMID 34797181)
- nobiletin inhibits the reaction [[Arsenic results in increased lipid oxidation] which results in increased abundance of Thiobarbituric Acid Reactive Substances], in Liver (PMID 36850985)
- nobiletin inhibits the reaction [[nonylphenol results in increased lipid oxidation] which results in increased abundance of Thiobarbituric Acid Reactive Substances] (PMID 32815738)
- [nonylphenol results in increased lipid oxidation] which results in increased abundance of Thiobarbituric Acid Reactive Substances (PMID 32815738)
- [Oils, Volatile affects lipid oxidation] which results in decreased abundance of Thiobarbituric Acid Reactive Substances, in Liver (PMID 35126122)
- Oils, Volatile inhibits the reaction [[cyfluthrin affects lipid oxidation] which results in increased abundance of Thiobarbituric Acid Reactive Substances], in Liver (PMID 35126122)
- [[Oxygen deficiency co-treated with Blood Glucose deficiency] results in increased lipid oxidation] which results in increased abundance of Thiobarbituric Acid Reactive Substances, in Kidney (PMID 27363640)
- [Paraquat results in increased lipid oxidation] which results in increased abundance of Thiobarbituric Acid Reactive Substances, in Corpus Striatum (PMID 34655599)
- [pendimethalin results in increased lipid oxidation] which results in increased abundance of Thiobarbituric Acid Reactive Substances, in Liver (PMID 30459330)
- [pendimethalin results in increased lipid oxidation] which results in increased abundance of Thiobarbituric Acid Reactive Substances, in Kidney (PMID 30459330)
- [perfluorododecanoic acid results in increased lipid oxidation] which results in increased abundance of Thiobarbituric Acid Reactive Substances, in Hepatocytes, Cells, Cultured (PMID 26168851)
- [phloretin isonicotinyl hydrazone results in decreased lipid oxidation] which results in decreased abundance of Thiobarbituric Acid Reactive Substances, in Mitochondria, Liver (PMID 24613711)
- [Phloretin results in decreased lipid oxidation] which results in decreased abundance of Thiobarbituric Acid Reactive Substances, in Mitochondria, Liver (PMID 24613711)
- pimagedine inhibits the reaction [[sodium arsenite results in increased lipid oxidation] which results in increased abundance of Thiobarbituric Acid Reactive Substances], in Brain (PMID 23921152)
- Pioglitazone inhibits the reaction [[Fructose results in increased lipid oxidation] which results in increased abundance of Thiobarbituric Acid Reactive Substances], in Liver (PMID 25679220)
- Pioglitazone inhibits the reaction [[propionic acid results in increased lipid oxidation] which results in increased abundance of Thiobarbituric Acid Reactive Substances], in Cerebellum (PMID 31348919)
- Pioglitazone inhibits the reaction [[propionic acid results in increased lipid oxidation] which results in increased abundance of Thiobarbituric Acid Reactive Substances], in Brain Stem (PMID 31348919)
- Pioglitazone inhibits the reaction [[propionic acid results in increased lipid oxidation] which results in increased abundance of Thiobarbituric Acid Reactive Substances], in Prefrontal Cortex (PMID 31348919)
- Plant Extracts inhibits the reaction [[2,2'-azobis(2-amidinopropane) results in increased lipid oxidation] which results in increased abundance of Thiobarbituric Acid Reactive Substances], in Brain, Subcellular Fractions (PMID 26785345)
- Plant Extracts inhibits the reaction [[2,2'-azobis(2-amidinopropane) results in increased lipid oxidation] which results in increased abundance of Thiobarbituric Acid Reactive Substances], in Liver, Subcellular Fractions (PMID 26785345)
- Plant Extracts inhibits the reaction [[Dietary Fats results in increased lipid oxidation] which results in increased abundance of Thiobarbituric Acid Reactive Substances], in Serum (PMID 30372826)
- Plant Extracts inhibits the reaction [[[Fenitrothion co-treated with Potassium Dichromate] results in increased lipid oxidation] which results in increased abundance of Thiobarbituric Acid Reactive Substances], in Testis (PMID 30578656)
- Plant Extracts inhibits the reaction [[Fenitrothion results in increased lipid oxidation] which results in increased abundance of Thiobarbituric Acid Reactive Substances], in Testis (PMID 30578656)
- Plant Extracts inhibits the reaction [[Potassium Dichromate results in increased lipid oxidation] which results in increased abundance of Thiobarbituric Acid Reactive Substances], in Testis (PMID 30578656)
- [Plant Extracts results in decreased lipid oxidation] which results in decreased abundance of Thiobarbituric Acid Reactive Substances, in Serum (PMID 30578656)
- Plant Oils inhibits the reaction [[lead acetate results in increased lipid oxidation] which results in increased abundance of Thiobarbituric Acid Reactive Substances], in Liver (PMID 30251767)
- [Poloxamer results in increased lipid oxidation] which results in increased abundance of Thiobarbituric Acid Reactive Substances, in Liver (PMID 29071762)
- [Potassium Dichromate results in increased lipid oxidation] which results in increased abundance of Thiobarbituric Acid Reactive Substances, in Testis (PMID 30578656)
- Pramipexole inhibits the reaction [[amyloid beta-protein (1-42) results in increased lipid oxidation] which results in increased abundance of Thiobarbituric Acid Reactive Substances], in Hippocampus (PMID 35868426)
- Proadifen promotes the reaction [[2,3-dimethoxy-1,4-naphthoquinone results in increased lipid oxidation] which results in increased abundance of Thiobarbituric Acid Reactive Substances], in Liver (PMID 20803752)
- Proanthocyanidins inhibits the reaction [[lead acetate results in increased lipid oxidation] which results in increased abundance of Thiobarbituric Acid Reactive Substances], in Brain (PMID 25088297)
- [propionic acid results in increased lipid oxidation] which results in increased abundance of Thiobarbituric Acid Reactive Substances, in Cerebellum (PMID 31348919)
- [propionic acid results in increased lipid oxidation] which results in increased abundance of Thiobarbituric Acid Reactive Substances, in Brain Stem (PMID 31348919)
- [propionic acid results in increased lipid oxidation] which results in increased abundance of Thiobarbituric Acid Reactive Substances, in Prefrontal Cortex (PMID 31348919)
- puerarin inhibits the reaction [[Carbon Tetrachloride results in increased lipid oxidation] which results in increased abundance of Thiobarbituric Acid Reactive Substances], in Kidney (PMID 24975872)
- Quercetin inhibits the reaction [[Dietary Fats results in increased lipid oxidation] which results in increased abundance of Thiobarbituric Acid Reactive Substances], in Serum (PMID 30372826)
- Quercetin inhibits the reaction [[estradiol 3-benzoate results in increased lipid oxidation] which results in increased abundance of Thiobarbituric Acid Reactive Substances], in Testis (PMID 24316378)
- Quercetin inhibits the reaction [[Ethanol results in increased lipid oxidation] which results in increased abundance of Thiobarbituric Acid Reactive Substances], in Stomach (PMID 18506933)
- Quercetin inhibits the reaction [[Isoproterenol results in increased lipid oxidation] which results in increased abundance of Thiobarbituric Acid Reactive Substances], in Heart (PMID 25537132)
- Quercetin inhibits the reaction [[[NADP co-treated with adenosine diphosphate-ferric chelate] results in increased lipid oxidation] which results in increased abundance of Thiobarbituric Acid Reactive Substances], in Microsomes, Liver (PMID 12738181)
- Quercetin inhibits the reaction [[sodium arsenite results in increased lipid oxidation] which results in increased abundance of Thiobarbituric Acid Reactive Substances], in Testis (PMID 25539033)
- Quercetin inhibits the reaction [[Streptozocin results in increased lipid oxidation] which results in increased abundance of Thiobarbituric Acid Reactive Substances], in Liver (PMID 16177186)
- [Quercetin results in decreased lipid oxidation] which results in decreased abundance of Thiobarbituric Acid Reactive Substances, in Mitochondria, Liver (PMID 24613711)
- Resveratrol inhibits the reaction [[[ferrous chloride co-treated with Ascorbic Acid] results in increased lipid oxidation] which results in increased abundance of Thiobarbituric Acid Reactive Substances], in Brain, Subcellular Fractions (PMID 23238474)
- Resveratrol inhibits the reaction [[Fructose results in increased lipid oxidation] which results in increased abundance of Thiobarbituric Acid Reactive Substances], in Liver (PMID 22627169)
- Resveratrol inhibits the reaction [[iron(II)-ascorbic acid complex results in increased lipid oxidation] which results in increased abundance of Thiobarbituric Acid Reactive Substances], in Microsomes, Liver (PMID 11316812)
- [Rotenone results in increased lipid oxidation] which results in increased abundance of Thiobarbituric Acid Reactive Substances, in Corpus Striatum (PMID 25446674)
- saxagliptin inhibits the reaction [[Rotenone results in increased lipid oxidation] which results in increased abundance of Thiobarbituric Acid Reactive Substances], in Corpus Striatum (PMID 25446674)
- [Silver results in decreased lipid oxidation] which results in decreased abundance of Thiobarbituric Acid Reactive Substances, in Brain (PMID 26277626)
- Simvastatin inhibits the reaction [[Poloxamer results in increased lipid oxidation] which results in increased abundance of Thiobarbituric Acid Reactive Substances], in Liver (PMID 29071762)
- [sodium arsenite results in increased lipid oxidation] which results in increased abundance of Thiobarbituric Acid Reactive Substances, in Brain (PMID 22614922, 23921152)
- [sodium arsenite results in increased lipid oxidation] which results in increased abundance of Thiobarbituric Acid Reactive Substances, in Liver (PMID 22614922)
- [sodium arsenite results in increased lipid oxidation] which results in increased abundance of Thiobarbituric Acid Reactive Substances, in Testis (PMID 25539033)
- [sodium arsenite results in increased lipid oxidation] which results in increased abundance of Thiobarbituric Acid Reactive Substances, in Blood (PMID 22614922)
- [Sodium Fluoride results in increased lipid oxidation] which results in increased abundance of Thiobarbituric Acid Reactive Substances, in Spermatozoa (PMID 21089161)
- [Streptozocin affects lipid oxidation] which results in increased abundance of Thiobarbituric Acid Reactive Substances, in Brain (PMID 35414346)
- [Streptozocin affects lipid oxidation] which results in increased abundance of Thiobarbituric Acid Reactive Substances, in Plasma (PMID 26286522)
- [Streptozocin results in increased lipid oxidation] which results in increased abundance of Thiobarbituric Acid Reactive Substances, in Liver (PMID 16177186, 30657622)
- [Streptozocin results in increased lipid oxidation] which results in increased abundance of Thiobarbituric Acid Reactive Substances, in Heart (PMID 28648635)
- [Streptozocin results in increased lipid oxidation] which results in increased abundance of Thiobarbituric Acid Reactive Substances, in Eye (PMID 30657622)
- [Streptozocin results in increased lipid oxidation] which results in increased abundance of Thiobarbituric Acid Reactive Substances, in Brain (PMID 30657622)
- Sulindac inhibits the reaction [[1,2-Dimethylhydrazine results in increased lipid oxidation] which results in increased abundance of Thiobarbituric Acid Reactive Substances], in Serum (PMID 29999212)
- Sulindac inhibits the reaction [[1,2-Dimethylhydrazine results in increased lipid oxidation] which results in increased abundance of Thiobarbituric Acid Reactive Substances], in Colon (PMID 29999212)
- taxifolin analog inhibits the reaction [[Dietary Fats results in increased lipid oxidation] which results in increased abundance of Thiobarbituric Acid Reactive Substances], in Serum (PMID 30372826)
- taxifolin inhibits the reaction [[[NADP co-treated with adenosine diphosphate-ferric chelate] results in increased lipid oxidation] which results in increased abundance of Thiobarbituric Acid Reactive Substances], in Microsomes, Liver (PMID 12738181)
- [tempol results in decreased lipid oxidation] which results in increased abundance of Thiobarbituric Acid Reactive Substances, in Urine (PMID 28039404)
- Testosterone Propionate inhibits the reaction [[Vanadium results in increased lipid oxidation] which results in increased abundance of Thiobarbituric Acid Reactive Substances], in Testis (PMID 20521886)
- [Testosterone Propionate results in increased lipid oxidation] which results in increased abundance of Thiobarbituric Acid Reactive Substances, in Testis (PMID 20521886)
- [tributyltin results in increased lipid oxidation] which results in increased abundance of Thiobarbituric Acid Reactive Substances, in Kidney (PMID 27521499)
- Uric Acid inhibits the reaction [[Nerve Growth Factors deficiency results in increased lipid oxidation] which results in increased abundance of Thiobarbituric Acid Reactive Substances], in Hippocampus, Neurons, Cells, Cultured (PMID 10428045)
- [Vanadium results in increased lipid oxidation] which results in increased abundance of Thiobarbituric Acid Reactive Substances, in Testis (PMID 20521886)
- [[Vildagliptin affects response to wounding] which affects lipid oxidation] which affects the abundance of Thiobarbituric Acid Reactive Substances, in Ileum (PMID 32171571)
- Vincristine inhibits the reaction [[Isoproterenol results in increased lipid oxidation] which results in increased abundance of Thiobarbituric Acid Reactive Substances], in Heart (PMID 25537132)
- [Vitamin E results in decreased lipid oxidation] which results in decreased abundance of Thiobarbituric Acid Reactive Substances, in Brain, Synaptosomes (PMID 15075382)
- zileuton inhibits the reaction [[[ferrous chloride co-treated with Ascorbic Acid] results in increased lipid oxidation] which results in increased abundance of Thiobarbituric Acid Reactive Substances], in Brain, Subcellular Fractions (PMID 23238474)
- zingerone inhibits the reaction [[[Cholesterol, Dietary co-treated with Cholic Acid] results in increased lipid oxidation] which results in increased abundance of Thiobarbituric Acid Reactive Substances], in Plasma (PMID 33845646)
- zingerone inhibits the reaction [[[Cholesterol, Dietary co-treated with Cholic Acid] results in increased lipid oxidation] which results in increased abundance of Thiobarbituric Acid Reactive Substances], in Heart (PMID 33845646)
- zingiberene inhibits the reaction [[Isoproterenol results in increased lipid oxidation] which results in increased abundance of Thiobarbituric Acid Reactive Substances], in Plasma (PMID 33242989)
- zingiberene inhibits the reaction [[Isoproterenol results in increased lipid oxidation] which results in increased abundance of Thiobarbituric Acid Reactive Substances], in Heart (PMID 33242989)
- [Alloxan results in increased membrane lipid catabolic process] which results in increased abundance of Thiobarbituric Acid Reactive Substances, in Blood (PMID 36297317)
- [[Arachidonic Acid co-treated with ferrous sulfate] results in increased membrane lipid catabolic process] which results in increased abundance of Thiobarbituric Acid Reactive Substances, in PC12 Cells (PMID 17551831)
- [[Docosahexaenoic Acids co-treated with ferrous sulfate] results in increased membrane lipid catabolic process] which results in increased abundance of Thiobarbituric Acid Reactive Substances, in PC12 Cells (PMID 17551831)
- [Doxorubicin results in increased membrane lipid catabolic process] which results in increased abundance of Thiobarbituric Acid Reactive Substances, in Heart (PMID 26818447)
- higenamine inhibits the reaction [[Alloxan results in increased membrane lipid catabolic process] which results in increased abundance of Thiobarbituric Acid Reactive Substances], in Blood (PMID 36297317)
- Hydrogen Peroxide inhibits the reaction [[[Arachidonic Acid co-treated with ferrous sulfate] results in increased membrane lipid catabolic process] which results in increased abundance of Thiobarbituric Acid Reactive Substances], in PC12 Cells (PMID 17551831)
- Hydrogen Peroxide inhibits the reaction [[[Docosahexaenoic Acids co-treated with ferrous sulfate] results in increased membrane lipid catabolic process] which results in increased abundance of Thiobarbituric Acid Reactive Substances], in PC12 Cells (PMID 17551831)
- Metformin inhibits the reaction [[Doxorubicin results in increased membrane lipid catabolic process] which results in increased abundance of Thiobarbituric Acid Reactive Substances], in Heart (PMID 26818447)
- nuciferine inhibits the reaction [[Alloxan results in increased membrane lipid catabolic process] which results in increased abundance of Thiobarbituric Acid Reactive Substances], in Blood (PMID 36297317)
- Sitagliptin Phosphate inhibits the reaction [[Doxorubicin results in increased membrane lipid catabolic process] which results in increased abundance of Thiobarbituric Acid Reactive Substances], in Heart (PMID 26818447)
- [Tartrazine results in increased membrane lipid catabolic process] which results in increased abundance of Thiobarbituric Acid Reactive Substances, in Cerebellum (PMID 29427609)
- [Tartrazine results in increased membrane lipid catabolic process] which results in increased abundance of Thiobarbituric Acid Reactive Substances, in Frontal Lobe (PMID 29427609)
- [Tartrazine results in increased membrane lipid catabolic process] which results in increased abundance of Thiobarbituric Acid Reactive Substances, in Hippocampus (PMID 29427609)
- [Tartrazine results in increased membrane lipid catabolic process] which results in increased abundance of Thiobarbituric Acid Reactive Substances, in Corpus Striatum (PMID 29427609)
- [Ethanol results in increased positive regulation of lipid metabolic process] which results in increased abundance of Thiobarbituric Acid Reactive Substances, in Liver (PMID 32151596)
- p-coumaric acid inhibits the reaction [[Ethanol results in increased positive regulation of lipid metabolic process] which results in increased abundance of Thiobarbituric Acid Reactive Substances], in Liver (PMID 32151596)
- [crocin results in decreased response to gamma radiation] which affects the abundance of Thiobarbituric Acid Reactive Substances, in Testis (PMID 37615252)
